Tacrine
KEGG drug group DG00982

## Class
- Neuropsychiatric agent
- DG01595  Cholinesterase inhibitor
- DG01593  Acetylcholinesterase inhibitor
- DG01968  Agents for Alzheimer-type dementia
- Metabolizing enzyme substrate
- DG01892  CYP1A2 substrate

## Members
- D08555  Tacrine (INN)
- D02068  Tacrine hydrochloride (USP)

## Comment
- ATC code: N06DA01
